MNXR118833: reaction in the MetaNetX namespace

Reaction: formaldehyde + CO2 + H(+) + succinate + nevadensin = 2-oxoglutarate + gardenin B + O2
Mass and charge balanced.
Compounds:
- formaldehyde (MNXM1364673; chebi:16842), CH2O, charge 0, SMILES [H]C([H])=O
- CO2 (MNXM13; chebi:16526), CO2, charge 0, SMILES O=C=O
- H(+) (MNXM1; mnx:PROTON), H, charge 1, SMILES [H+]
- succinate (MNXM25; chebi:30031), C4H4O4, charge -2, SMILES O=C([O-])CCC(=O)[O-]
- nevadensin (MNXM64528; chebi:192756), C18H15O7, charge -1, SMILES COC1=CC=C(C2=CC(=O)C3=C(O2)C(OC)=C([O-])C(OC)=C3O)C=C1
- 2-oxoglutarate (MNXM1368744; chebi:16810), C5H4O5, charge -2, SMILES O=C([O-])CCC(=O)C(=O)[O-]
- gardenin B (MNXM54759; chebi:79628), C19H18O7, charge 0, SMILES COC1=CC=C(C2=CC(=O)C3=C(O2)C(OC)=C(OC)C(OC)=C3O)C=C1
- O2 (MNXM735438; chebi:15379), O2, charge 0, SMILES O=O
EC numbers: 1.14.11

The same reaction in each source database:
- MetaCyc RXN-14655: gardenin B + 2-oxoglutarate + dioxygen => nevadensin + formaldehyde + succinate + CO2
- Rhea 73443: gardenin B + 2-oxoglutarate + O2 = nevadensin + formaldehyde + succinate + CO2 + H(+)
- ModelSEED rxn47223: O2 + 2-Oxoglutarate + Gardenin B = CO2 + Succinate + Formaldehyde + H+ + Nevadensin
